Drug: Calaspargase pegol (USAN)
KEGG drug D10096
Also called: Calaspargase pegol-mknl; Asparlas (TN)

Properties
  Type: Peptide
  Source: Escherichia coli
  Sequence: LPNITILATG GTIAGGGDSA TKSNYTAGKV GVENLVNAVP QLKDIANVKG EQVVNIGSQD MNDDVWLTLA KKINTDCDKT DGFVITHGTD TMEETAYFLD LTVKCDKPVV MVGAMRPSTS MSADGPFNLY NAVVTAADKA SANRGVLVVM NDTVLDGRDV TKTNTTDVAT FKSVNYGPLG YIHNGKIDYQ RTPARKHTSD TPFDVSKLNE LPKVGIVYNY ANASDLPAKA LVDAGYDGIV SAGVGNGNLY KTVFDTLATA AKNGTAVVRS SRVPTGATTQ DAEVDDAKYG FVASGTLNPQ KARVLLQLAL TQTKDPQQIQ QIFNQY (Disulfide bridge: 77-105, 77'-105', 77''-105'', 77'''-105''')

Efficacy
  Antineoplastic, Enzyme (L-asparaginase)

Diseases
  Acute lymphoblastic leukemia

Classification
  USP drug classification > Antineoplastics > Antineoplastics, Other > Calaspargase pegol
  New drug approvals in the USA [br08319.html] > New molecular entities and new therapeutic biological products
  New drug approvals in the USA, Europe and Japan [br08328.html] > Approval dates by FDA, EMA and PMDA

Comment
  SC-PEG Asparaginase
  Product: D10096<US>

Cross-references
  PubChem: 135626814
